EC 1.4.1.2: glutamate dehydrogenase (BRENDA) (part 12 of 13)

Purification:
- 18-22°C, 20% glycerol, heat treatment, ammonium sulfate, gel filtration, ion-exchange chromatography; Bacillus cereus [Jahns 1993]
- 2 isoenzymes GDHA, GDHB; Bacillus cereus [Verma 1976]
- 2 isoenzymes: GDH-I and GDH-II; Medicago sativa [Nagel 1980]
- 4 isoenzymes; Lupinus luteus [Stone 1979]
- 7 isoenzymes; Vitis vinifera [Loulakakis 1990]
- activated and non-activated form; Dictyostelium discoideum [Pamula 1996]
- by sonication and centrifugation; Oryza sativa [Abiko 2005]
- DEAE-cellulose column chromatography and Super-Q Toyopearl column chromatography; Brassica napus [Watanabe 2007]
- DEAE-Sephacel column chromatography; Aspergillus niger [Choudhury 2007]
- DEAE-Toyopearl column chromatography, butyl-Toyopearl column chromatography, and Superdex 200 gel filtration; Janthinobacterium lividum [Kawakami 2007]
- GDH I and II; Bos taurus [Cho 1995]
- GDH is readily adsorbed on highly activated anionic exchangers (HAAE), but hardly adsorbed on lowly activated supports (LAAE) or on highly activated epoxy supports. Using amino-epoxy supports, GDH immobilizes on HAAE-epoxy and more slowly on LAAE-epoxy supports. Both immobilized biocatalysts are incubated at pH 10 for different times to increase the multipoint covalent attachment. Lowly activated anionic exchangers-epoxy-GDH is stable at pH 4 and 25°C, the enzyme stability does not depend on the enzyme concentration and does not release any subunit to the supernatant, in opposition to the results obtained using HAAE-epoxy supports; Thermus thermophilus [Bolivar 2009]
- gel filtration; [Clostridium] symbiosum [Paradisi 2005b]
- gel filtration, native enzyme 232fold purified, recombinant enzyme 5.4fold purified; Haloferax mediterranei [Diaz 2006]
- inactivate recombinant enzyme expressed from Escherichia coli by affinity and anion exchange chromatography, followed by gel filtrration, activation by 5 M urea and 70°c; Pyrobaculum islandicum [Ohshima 2012]
- NAD+-dependent and NADP+-dependent GDH; Psychrobacter sp. [Camardella 2002a]
- NAD-GDH is best obtained from proline grown Aspergillus niger mycelia; Aspergillus niger [Choudhury 2008]
- Ni2+ HiTrap chelating column chromatography; Bacillus subtilis [Commichau 2007]
- overexpression in Escherichia coli; Clostridioides difficile, Pyrococcus sp. [Anderson 1993, Jongsareejit 1998]
- overexpression of F187D mutant in Escherichia coli; [Clostridium] symbiosum [Pasquo 1996]
- overexpression of GDHB in Escherichia coli; Bacteroides fragilis [Abrahams 2001]
- overexpression of mutants in Escherichia coli; Thermotoga maritima [Lebbink 1999]
- Q sepharose column chromatography; Peptoniphilus asaccharolyticus [Carrigan 2007]
- recombinant enzyme; Peptoniphilus asaccharolyticus [Carrigan 2005]
- recombinant enzyme from Escherichia coli TOP10 cells by hydrophobic interaction chromatography; Janthinobacterium lividum [Kawakami 2010]
- recombinant His-tagged enzyme; Pyrobaculum islandicum [Sakamoto 2017]
- recombinant N-terminally Met-Ala-Ser-tagged and C-terminally His6-tagged enzyme from Eschericia coli strain Rosetta(DE3) by affinity chromatography and gel filtration; Pyrobaculum calidifontis [Wakamatsu 2013a]
- recombinant soluble enzyme 11.3fold from Haloferax volcanii strain DS70, by hydrophobic interaction and anion exchange chromatography, method optimization; Halobacterium salinarum [Munawar 2012]
- recombinant wild-type and mutant enzymes by affinity chromatography purification, followed by gel filtration; [Clostridium] symbiosum [Sharkey 2012]
- Remazol-Red column chromatography; [Clostridium] symbiosum [Hamza 2007]
- to homogeneity; [Clostridium] symbiosum, Bacillus subtilis, Homo sapiens [Paradisi 2005a, Khan 2005a, Lee 2005]
- to homogeneity, about 39fold; Bacillus subtilis [Khan 2005b]
- using dye-affintiy chromatography and anion-exchange chromatography; [Clostridium] symbiosum [Sharkey 2009]

Renaturation:
- after 10fold dilution of the enzyme denatured with 3 M guanidine hydrochloride, the enzyme does not recover its activity, whereas after dialysis, the protein recovers 10% of the original activity value; Thermus thermophilus [Ruiz 2003]
- enzyme solubulization from inclusion bodies after expressionin Escherichia coli in 50 mM HEPES-NaOH, pH 7.5, containing 8 M urea and 25 mM DTT, and renaturation of protein using both rapid dilution and gradual dialysis methods; Halobacterium salinarum [Munawar 2012]

Application:
- GDH gene expression and translation are apparently subject to complex regulation; Nicotiana tabacum [Purnell 2005]
- Q144R can be used as a template gene to modify the substrate specificity of Bacillus subtilis GluDH for industrial use; Bacillus subtilis [Khan 2005b]
- glutamine synthetase-GOGAT pathway and GDH play distinct roles in the source-sink nitrogen cycle of tobacco leaves, regardless of leaf age, [15N]ammonium does not depend on GDH; Nicotiana tabacum [Masclaux-Daubresse 2006]
- high sequence similarity to GDH genes from the Bacteroides, GDH is an anabolic enzyme catalysing the assimilation of ammonia by Entodinium caudatum in the rumen, the gene is probably acquired by lateral gene transfer from a ruminal bacterium; Entodinium caudatum [Newbold 2005]
- induction of GDH1 and GDH2 transcripts along the root do not coincide with that of NADH-GOGAT expression; Oryza sativa [Abiko 2005]
- large modulation of GDH beta-subunit titre does not affect plant viability under ideal growing conditions, GDH gene expression and translation are apparently subject to complex regulation; Nicotiana tabacum [Purnell 2005]
- possible role of enzyme under Hg-stress; Phaseolus vulgaris [Gupta 2005]
- reactivation of D165N is a consequence of the catalytic chemistry of the enzymes active site; [Clostridium] symbiosum [Paradisi 2005b]
- shift in GDH cellular compartmentation is important during leaf nitrogen remobilization; Triticum aestivum [Kichey 2005]
- subunit rearrangement, i.e., a change in the quaternary structure of the hexameric recombinant GDH, is essential for activation of the enzyme; Pyrobaculum islandicum [Goda 2005]
- agriculture (GDH genes involved in leaf senescence are also a component of the plant defence response during plantpathogen interaction, GDH behaves like a non-specific stress-related gene); Nicotiana tabacum [Pageau 2006]
- agriculture (a high-copy number of the GDH2-encoded NADH-specific glutamate dehydrogenase gene stimulates growth at 15°C, while overexpression of NADPH-specific GDH1 has detrimental effects. Total cellular NAD levels are a limiting factor for growth at low temperature in Saccharomyces cerevisiae. Increasing NADH oxidation by overexpression of GDH2 may help to avoid perturbations in the redox metabolism induced by a higher fermentative/oxidative balance at low temperature. Overexpression of GDH2 increases notably the cold growth in the wine yeast strain QA23 in both standard growth medium and synthetic grape must); Saccharomyces cerevisiae [Ballester-Tomas 2015]
- agriculture (plays some role in triticale plantยs defence against effects of different types of environmental stresses); Triticum aestivum [Kwinta 2006]
- analysis (evaluation of the C.Diff Quik Chek Complete Assay which tests for the presence of both glutamate dehydrogenase and toxins A and B. The assay allows 88% of specimens to be accurately screened as either positive or negative for the presence of toxigenic Clostridium difficile in less than 30 min and with minimal hands-on time. Use of a random-access PCR for the analysis of specimens with discrepant allows the easy, rapid, and highly sensitive and specific diagnosis of Clostridium difficile disease); Clostridioides difficile [Sharp 2010]
- analysis (gluD gene encoding glutamate dehydrogenase is highly conserved and glutamate dehydrogenase, which is used as marker for the presence of Clostridium difficile in fecal specimens, is readily expressed in vitro by all 77 Clostridium difficile ribotypes assayed. All ribotypes, including ARL 002, ARL 027, and ARL 106, are reactive in assays that detect Clostridium difficile glutamate dehydrogenase); Clostridioides difficile [Carman 2012]
- analysis (the latex test-reactive protein is a glutamate dehydrogenase present in all isolates of Peptoclostridium difficile analyzed, suggesting that it is not related to pathogenicity); Clostridioides difficile [Willis 1992]
- analysis (the protein that reacts in commercial latex tests for Clostridium difficile is a glutamate dehydrogenase); Clostridioides difficile [Lyerly 1991]
- biotechnology (a strategy to control flocculation is investigated using dimorphic yeast, Benjaminiella poitrasii as a model. Parent form of this yeast (Y) exhibit faster flocculation (11.1 min) than the monomorphic yeast form mutant Y-5 (12.6 min). Flocculation of both Y and Y-5 can be altered by supplementing either substrates or inhibitor of NAD-glutamate dehydrogenase (NAD-GDH) in the growth media. The rate of flocculation is promoted by alpha-ketoglutarate or isophthalic acid and decelerated by glutamate with a statistically significant inverse correlation to corresponding NAD-GDH levels. This opens up new possibilities of using NAD-GDH modulating agents to control flocculation in fermentations for easier downstream processing); Benjaminiella poitrasii [Joshi 2009]
- biotechnology (method describes immobilization of enzymes by the maximum amount of subunits and rigidification of the enzyme subunits involved in the immobilization); Thermus thermophilus [Bolivar 2009]
- biotechnology (the rate of flocculation is promoted by a-ketoglutarate or isophthalic acid and decelerated by glutamate with a statistically significant inverse correlation to corresponding NAD-GDH levels. These interesting findings open up new possibilities of using NAD-GDH modulating agents to control flocculation in fermentations for easier downstream processing); Benjaminiella poitrasii [Joshi 2009]
- degradation (at high salinity glutamate seems to be preferentially produced through the process catalyzed by NADH-GDH, whereas GS-catalysis might be the main glutamate synthesis pathway under low salinity); Triticum aestivum [Wang 2007b]
- degradation (clarification of the in vivo direction of the reaction catalyzed by GDH isoenzyme 1, the enzyme catabolizes L-glutamate in roots, and does not assimilate NH4+ in source leaves); Nicotiana tabacum [Purnell 2007a]
- diagnostics (GDH electrophoretic type (ETs) and sequence types may serve as useful markers in predicting the pathogenic behavior of strains of this serotype and that the molecular basis for the observed differences in the ETs is amino acid substitutions and not deletion, insertion, or processing uniqueness); Streptococcus suis [Kutz 2008]
- diagnostics (GLDH, gama-glutamyltransferase, aspartate-aminotransferase, alanine-aminotransferase and erythrocyte mean cell volume are assessed in 238 alcoholics admitted to hospital: on admission, after 24 h and after 7 days. All the values are significantly higher than those in healthy persons. The fastest activity decrease is seen in GLDH. The kinetics of GLDH and aspartate-aminotranferase are more applicable than gama-glutamyltransferase kinetics after a week, but GLDH kinetics are most reliable. GLDH is the most specific laboratory marker with almost 90% specificity. The sensitivity of combination erythrocyte mean cell volume and GLDH kinetics after 1 week of abstinence is pathognomonic by 97.2%. GLDH is an equally accurate marker of alcoholism in comparison to others); Homo sapiens [Kravos 2010]
- drug development (although AtGDH1 is insensitive to MPD in activity assays, several (+/-)-2-methyl-2,4-pentanediol (MPD) binding sites with conserved sequence are identified and the observation of druggable sites opens a potential for non-competitive herbicide design); Arabidopsis thaliana [Grzechowiak 2020]
- energy production (a bio-anode using L-glutamate as the fuel is constructed. To oxidize L-glutamate at the anode, glutamate dehydrogenase, derived from Pyrobaculum islandicum, and proline dehydrogenase derived from Pyrococcus horikoshii, are immobilized for a two-enzyme conjugate enzymatic and redox reaction. To achieve an efficient enzyme reaction and electron transfer, the immobilization ratio of proline dehydrogenase to glutamate dehydrogenase is controlled by varying the molar ratios of dithiobis succinimidyl undecanoate and nitrilotriacetic acid dihydrochloride); Pyrobaculum islandicum [Sakamoto 2017]
- food industry (Lactococcus lactis IFPL 953 shows the highest NAD-GDH activity among wild isolates from raw milk cheeses. L. lactis IFPL 953 also demonstrates a remarkable 2-oxoisovalerate decarboxylase activity, which along with its high GDH activity makes the strain particularly useful in enhancing cheese flavour formation); Lactococcus lactis [Gomez de Cadinanos 2018]
- food industry (plays an essential role during postharvest senescence, its expression most likely is controlled by multigenes and regulated either transcriptionally or posttranscriptionally); Brassica oleracea [Baclayon 2006]
- medicine (evaluation of comercially available rapid membrane enzyme immunoassays that use either glutamate dehydrogenase antigen or toxin A and B detection or a combination of both. Sensitivity, specificity, positive predictive values, and negative predictive values are 63.6%, 98.0%, 76.1%, and 96.4%, respectively, for the CD COMPLETE-toxin assay and 75.5%, 97.4%, 72.5%, and 97.8%, respectively, for the VIDAS CDAB assay. In comparison to the enriched Clostridium difficile cultures, the sensitivity, specificity, positive predictive values, and negative predictive values for the CD COMPLETE-GDH assay are 91.0%, 92.4%, 70.5%, and 98.1%, respectively. The CD COMPLETE assay is a reliable method for the diagnosis of Costridium difficile infection and provides greater sensitivity than toxin enzyme immunoassay alone); Clostridioides difficile [Kim 2014]
- medicine (gluD gene encoding glutamate dehydrogenase is highly conserved and glutamate dehydrogenase, which is used as marker for the presence of Clostridium difficile in fecal specimens, is readily expressed in vitro by all 77 Clostridium difficile ribotypes assayed. All ribotypes, including ARL 002, ARL 027, and ARL 106, are reactive in assays that detect Clostridium difficile glutamate dehydrogenase); Clostridioides difficile [Carman 2012]
- medicine (prolonged exposure to Corydalis ternata may be one of the ways to regulate glutamate concentration in brain through the activation of GDH); Rattus norvegicus [Lee 2005]
- medicine (the findings emphasize the integration of glucose metabolism, glutamine metabolism, and oncogenic signaling in glioblastoma cells and suggest that exploiting compensatory pathways of glutamine metabolism can improve the efficacy of cancer treatments that impair glucose utilization); Homo sapiens [Yang 2009]
- medicine (the latex test-reactive protein is a glutamate dehydrogenase present in all isolates of Peptoclostridium difficile analyzed, suggesting that it is not related to pathogenicity); Clostridioides difficile [Willis 1992]
- molecular biology (GDH is essential for the full development of the secretory response in beta-cells); Mus musculus [Carobbio 2009]
- molecular biology (GDH, in conjunction with NADH-glutamte synthase, contributes to the control of leaf glutamate homeostasis, an amino acid that plays a central signaling and metabolic role at the interface of the carbon and nitrogen assimilatory pathways); Nicotiana tabacum [Labboun 2009]
- synthesis (produktion of L-ornithine in Corynebacterium glutamicum SNK118, by deletion of genes argF, argR, and ncgl2228 to block the degradation of L-ornithine, and overexpression of NADP-dependent glyceraldehyde 3-phosphate dehydrogenases gene from Clostridium saccharobutylicum and glutamate dehydrogenase RocG. In fed-batch fermentation, L-ornithine of 88.26 g/l with productivity of 1.23 g/l/h (over 72 h) and yield of 0.414 g/g glucose are achieved by the final strain in a 10-l bioreactor); Bacillus subtilis [Dong 2020]

References:
[Stone 1979] Stone, S.R.; Copeland, L.; Kennedy, I.R. Glutamate dehydroenase of lupin nodules: Purification and properties (1979), Phytochemistry, 18, 1273-1278.
[Verma 1976] Verma, N.S.; Sharma, D.; Gollakota, K.G. Purification & properties of isozymes of glutamate dehydrogenase form Bacillus cereus T (1976), Indian J. Biochem. Biophys., 13, 344-346.
[Loulakakis 1990] Loulakakis, C.A.; Roubelakis-Angelakis, K.A. Intracellular localization and properties of NADH-glutamate dehydrogenase from Vitis vinifera L.: Purification and characterization of the major leaf isoenzyme (1990), J. Exp. Bot., 41, 1223-1230.
[Nagel 1980] Nagel, M.; Hartmann, T. Glutamate dehydrogenase from Medicago sativa L., purification and comparative kinetic studies of the organ-specific multiple forms (1980), Z. Naturforsch. C, 35, 406-415.
[Anderson 1993] Anderson, B.M.; Anderson, C.D.; Van Tassell, R.L.; Lyerly, D.M.; Wilkins, T.D. Purification and characterization of Clostridium difficile glutamate dehydrogenase (1993), Arch. Biochem. Biophys., 300, 483-488.
[Pasquo 1996] Pasquo, A.; Britton, K.L.; Stillman, T.J.; Rice, D.W.; Coelfen, H.; Harding, S.E.; Scandurra, R.; Engel, P.C. Construction of a dimeric form of glutamate dehydrogenase from Clostridium symbiosum by site-directed mutagenesis (1996), Biochim. Biophys. Acta, 1297, 149-158.
[Abrahams 2001] Abrahams, G.L.; Iles, K.D.; Abratt, V.R. The Bacteroides fragilis NAD-specific glutamate dehydrogenase enzyme is cell surface-associated and regulated by peptides at the protein level (2001), Anaerobe, 7, 135-142.
[Camardella 2002a] Camardella, L.; Di Fraia, R.; Antignani, A.; Ciardiello, M.A.; di Prisco, G.; Coleman, J.K.; Buchon, L.; Guespin, J.; Russell, N.J. The Antarctic Psychrobacter sp. TAD1 has two cold-active glutamate dehydrogenases with different cofactor specificities. Characterisation of the NAD+-dependent enzyme (2002), Comp. Biochem. Physiol. A, 131, 559-567.
[Jongsareejit 1998] Jongsareejit, B.; Fujiwara, S.; Takagi, M.; Imanaka, T. Comparison of two glutamate producing enzymes from the hyperthermophilic archaeon Pyrococcus sp. KOD1 (1998), FEMS Microbiol. Lett., 158, 243-248.
[Pamula 1996] Pamula, F.; Wheldrake, J.F. Kinetic properties and the mechanism of activation of NAD-dependent glutamate dehydrogenase from Dictyostelium discoideum (1996), Biochem. Mol. Biol. Int., 38, 729-738.
[Lebbink 1999] Lebbink, J.H.; Knapp, S.; van der Oost, J.; Rice, D.; Ladenstein, R.; de Vos, W.M. Engineering activity and stability of Thermotoga maritima glutamate dehydrogenase. II: construction of a 16-residue ion-pair network at the subunit interface (1999), J. Mol. Biol., 289, 357-369.
[Cho 1995] Cho, S.W.; Lee, J.; Choi, S.Y. Two soluble forms of glutamate dehydrogenase isoproteins from bovine brain (1995), Eur. J. Biochem., 233, 340-346.
[Jahns 1993] Jahns, T.; Kaltwasser, H. Properties of the cold-labile NAD+-specific glutamate dehydrogenase from Bacillus cereus DSM 31 (1993), J. Gen. Microbiol., 139, 775-780.
[Carrigan 2005] Carrigan, J.B.; Coughlan, S.; Engel, P.C. Properties of the thermostable glutamate dehydrogenase of the mesophilic anaerobe Peptostreptoccus asaccharolyticus purified by a novel method after over-expression in an Escherichia coli host (2005), FEMS Microbiol. Lett., 244, 53-59.
[Ruiz 2003] Ruiz, J.L.; Ferrer, J.; Pire, C.; Llorca, F.I.; Bonete, M.J. Denaturation studies by fluorescence and quenching of thermophilic protein NAD+-glutamate dehydrogenase from Thermus thermophilus HB8 (2003), J. Protein Chem., 22, 295-301.
[Kichey 2005] Kichey, T.; Le Gouis, J.; Sangwan, B.; Hirel, B.; Dubois, F. Changes in the cellular and subcellular localization of glutamine synthetase and glutamate dehydrogenase during flag leaf senescence in wheat (Triticum aestivum L.) (2005), Plant Cell Physiol., 46, 964-974.
[Abiko 2005] Abiko, T.; Obara, M.; Ushioda, A.; Hayakawa, T.; Hodges, M.; Yamaya, T. Localization of NAD-isocitrate dehydrogenase and glutamate dehydrogenase in rice roots: candidates for providing carbon skeletons to NADH-glutamate synthase (2005), Plant Cell Physiol., 46, 1724-1734.
[Kwinta 2006] Kwinta, J.; Kozlik, D. Glutamine synthetase and glutamate dehydrogenase in cadmium-stressed triticale seedlings (2006), Acta Physiol. Plant., 28, 339-347.
[Goda 2005] Goda, S.; Kojima, M.; Nishikawa, Y.; Kujo, C.; Kawakami, R.; Kuramitsu, S.; Sakuraba, H.; Hiragi, Y.; Ohshima, T. Intersubunit interaction induced by subunit rearrangement is essential for the catalytic activity of the hyperthermophilic glutamate dehydrogenase from Pyrobaculum islandicum (2005), Biochemistry, 44, 15304-15313.
[Paradisi 2005a] Paradisi, F.; Dean, J.L.; Geoghegan, K.F.; Engel, P.C. Spontaneous chemical reversion of an active site mutation: deamidation of an asparagine residue replacing the catalytic aspartic acid of glutamate dehydrogenase (2005), Biochemistry, 44, 3636-3643.
[Khan 2005a] Khan, I.H.; Kim, H.; Ashida, H.; Ishikawa, T.; Shibata, H.; Sawa, Y. Altering the substrate specificity of glutamate dehydrogenase from Bacillus subtilis by site-directed mutagenesis (2005), Biosci. Biotechnol. Biochem., 69, 1802-1805.
[Khan 2005b] Khan, M.I.; Ito, K.; Kim, H.; Ashida, H.; Ishikawa, T.; Shibata, H.; Sawa, Y. Molecular properties and enhancement of thermostability by random mutagenesis of glutamate dehydrogenase from Bacillus subtilis (2005), Biosci. Biotechnol. Biochem., 69, 1861-1870.
[Baclayon 2006] Baclayon, D.P.; Matsui, T.; Suzuki, H.; Kosugi, Y. Cloning, sequencing and expression analysis of a cDNA encoding glutamate dehydrogenase gene in broccoli during postharvest senescence (2006), Biotechnology, 5, 118-124.
[Lee 2005] Lee, K.H.; Huh, J.W.; Choi, M.M.; Yoon, S.Y.; Yang, S.J.; Hong, H.N.; Cho, S.W. Regulation of glutamate level in rat brain through activation of glutamate dehydrogenase by Corydalis ternata (2005), Exp. Mol. Med., 37, 371-377.
[Diaz 2006] Diaz, S.; Perez-Pomares, F.; Pire, C.; Ferrer, J.; Bonete, M.J. Gene cloning, heterologous overexpression and optimized refolding of the NAD-glutamate dehydrogenase from Haloferax mediterranei (2006), Extremophiles, 10, 105-115.
[Paradisi 2005b] Paradisi, F.; Woolfson, R.; Geoghegan, K.F.; Engel, P.C. Identification of the residue responsible for catalysing regeneration of activity in the inactive glutamate dehydrogenase mutant D165N (2005), FEBS Lett., 579, 2830-2832.
[Newbold 2005] Newbold, C.J.; McEwan, N.R.; Calza, R.E.; Chareyron, E.N.; Duval, S.M.; Eschenlauer, S.C.; McIntosh, F.M.; Nelson, N.; Travis, A.J.; Wallace, R.J. An NAD(+)-dependent glutamate dehydrogenase cloned from the ruminal ciliate protozoan, Entodinium caudatum (2005), FEMS Microbiol. Lett., 247, 113-121.
[Gupta 2005] Gupta, P.; Gadre, R. Increase in NADH-glutamate dehydrogenase activity by mercury in excised bean leaf segments (2005), Indian J. Exp. Biol., 43, 824-828.
[Pageau 2006] Pageau, K.; Reisdorf-Cren, M.; Morot-Gaudry, J.F.; Masclaux-Daubresse, C. The two senescence-related markers, GS1 (cytosolic glutamine synthetase) and GDH (glutamate dehydrogenase), involved in nitrogen mobilization, are differentially regulated during pathogen attack and by stress hormones and reactive oxygen species in Nicotiana tabcum L. leaves (2006), J. Exp. Bot., 57, 547-557.
[Wang 2007b] Wang, Z.Q.; Yuan, Y.Z.; Ou, J.Q.; Lin, Q.H.; Zhang, C.F. Glutamine synthetase and glutamate dehydrogenase contribute differentially to proline accumulation in leaves of wheat (Triticum aestivum) seedlings exposed to different salinity (2007), J. Plant Physiol., 164, 695—701.
[Masclaux-Daubresse 2006] Masclaux-Daubresse, C.; Reisdorf-Cren, M.; Pageau, K.; Lelandais, M.; Grandjean, O.; Kronenberger, J.; Valadier, M.H.; Feraud, M.; Jouglet, T.; Suzuki, A. Glutamine synthetase-glutamate synthase pathway and glutamate dehydrogenase play distinct roles in the sink-source nitrogen cycle in tobacco (2006), Plant Physiol., 140, 444-456.
[Purnell 2007a] Purnell, M.P.; Botella, J.R. Tobacco isoenzyme 1 of NAD(H)-dependent glutamate dehydrogenase catabolizes glutamate in vivo (2007), Plant Physiol., 143, 530-539.
[Purnell 2005] Purnell, M.P.; Skopelitis, D.S.; Roubelakis-Angelakis, K.A.; Botella, J.R. Modulation of higher-plant NAD(H)-dependent glutamate dehydrogenase activity in transgenic tobacco via alteration of beta subunit levels (2005), Planta, 222, 167-180.
[Hamza 2007] Hamza, M.A.; Martin, S.R.; Engel, P.C. The contribution of tryptophan residues to conformational changes in clostridial glutamate dehydrogenase - W64 and W449 as mediators of the cooperative response to glutamate (2007), FEBS J., 274, 4126-4134.
[Carrigan 2007] Carrigan, J.B.; Engel, P.C. Probing the determinants of coenzyme specificity in Peptostreptococcus asaccharolyticus glutamate dehydrogenase by site-directed mutagenesis (2007), FEBS J., 274, 5167-5174.
[Choudhury 2007] Choudhury, R.; Punekar, N.S. Competitive inhibition of glutamate dehydrogenase reaction (2007), FEBS Lett., 581, 2733-2736.
[Commichau 2007] Commichau, F.M.; Herzberg, C.; Tripal, P.; Valerius, O.; Stuelke, J. A regulatory protein-protein interaction governs glutamate biosynthesis in Bacillus subtilis: the glutamate dehydrogenase RocG moonlights in controlling the transcription factor GltC (2007), Mol. Microbiol., 65, 642-654.
[Watanabe 2007] Watanabe, M.; Itho, Y.; Jo, Y.; Yasuda, K.; Kamachi, K.; Watanabe, Y. Redox and translational regulation of glutamate dehydrogenase ? subunits in Brassica napus under wounding stress (2007), Plant Sci., 172, 1182-1192.
[Kawakami 2007] Kawakami, R.; Sakuraba, H.; Ohshima, T. Gene cloning and characterization of the very large NAD-dependent L-glutamate dehydrogenase from the psychrophile Janthinobacterium lividum, isolated from cold soil (2007), J. Bacteriol., 189, 5626-5633.
[Kravos 2010] Kravos, M.; Malesic, I. Glutamate dehydrogenase as a marker of alcohol dependence (2010), Alcohol Alcohol., 45, 39-44.
[Joshi 2009] Joshi, C.V.; Ghormade, V.; Kunde, P.; Kulkarni, P.; Mamgain, H.; Bhat, S.; Paknikar, K.M.; Deshpande, M.V. Flocculation of dimorphic yeast Benjaminiella poitrasii is altered by modulation of NAD-glutamate dehydrogenase (2009), Biores. Technol., 101, 1393-1395.
[Yang 2009] Yang, C.; Sudderth, J.; Dang, T.; Bachoo, R.G.; McDonald, J.G.; DeBerardinis, R.J. Glioblastoma cells require glutamate dehydrogenase to survive impairments of glucose metabolism or Akt signaling (2009), Cancer Res., 69, 7986-7993.
[Choudhury 2008] Choudhury, R.; Noor, S.; Varadarajalu, L.; Punekar, N. Delineation of an in vivo inhibitor for Aspergillus glutamate dehydrogenase (2008), Enzyme Microb. Technol., 42, 151-159.
[Bolivar 2009] Bolivar, J.; Mateo, C.; Rocha-Martin, J.; Cava, F.; Berenguer, J.; Fernandez-Lafuente, R.; Guisan, J. The adsorption of multimeric enzymes on very lowly activated supports involves more enzyme subunits: Stabilization of a glutamate dehydrogenase from Thermus thermophilus by immobilization on heterofunctional supports (2009), Enzyme Microb. Technol., 44, 139-144.
[Carobbio 2009] Carobbio, S.; Frigerio, F.; Rubi, B.; Vetterli, L.; Bloksgaard, M.; Gjinovci, A.; Pournourmohammadi, S.; Herrera, P.L.; Reith, W.; Mandrup, S.; Maechler, P. Deletion of glutamate dehydrogenase in beta-cells abolishes part of the insulin secretory response not required for glucose homeostasis (2009), J. Biol. Chem., 284, 921-929.
[Kutz 2008] Kutz, R.; Okwumabua, O. Differentiation of highly virulent strains of Streptococcus suis serotype 2 according to glutamate dehydrogenase electrophoretic and sequence type (2008), J. Clin. Microbiol., 46, 3201-3207.
[Labboun 2009] Labboun, S.; Terce-Laforgue, T.; Roscher, A.; Bedu, M.; Restivo, F.M.; Velanis, C.N.; Skopelitis, D.S.; Moshou, P.N.; Roubelakis-Angelakis, K.A.; Suzuki, A.; Hirel, B. Resolving the role of plant glutamate dehydrogenase. I. In vivo real time nuclear magnetic resonance spectroscopy experiments (2009), Plant Cell Physiol., 50, 1761-1773.
[Sharkey 2009] Sharkey, M.A.; Engel, P.C. Modular coenzyme specificity: a domain-swopped chimera of glutamate dehydrogenase (2009), Proteins, 77, 268-278.
[Kawakami 2010] Kawakami, R.; Oyama, M.; Sakuraba, H.; Ohshima, T. The unique kinetic behavior of the very large NAD-dependent glutamate dehydrogenase from Janthinobacterium lividum (2010), Biosci. Biotechnol. Biochem., 74, 884-887.
[Ohshima 2012] Ohshima, T. Structural characteristics of active and inactive glutamate dehydrogenases from the hyperthermophile Pyrobaculum islandicum (2012), Biosci. Biotechnol. Biochem., 76, 1601-1610.
[Munawar 2012] Munawar, N.; Engel, P.C. Overexpression in a non-native halophilic host and biotechnological potential of NAD+-dependent glutamate dehydrogenase from Halobacterium salinarum strain NRC-36014 (2012), Extremophiles, 16, 463-476.
[Wakamatsu 2013a] Wakamatsu, T.; Higashi, C.; Ohmori, T.; Doi, K.; Ohshima, T. Biochemical characterization of two glutamate dehydrogenases with different cofactor specificities from a hyperthermophilic archaeon Pyrobaculum calidifontis (2013), Extremophiles, 17, 379-389.
[Sharkey 2012] Sharkey, M.A.; Gori, A.; Capone, M.; Engel, P.C. Reversal of the extreme coenzyme selectivity of Clostridium symbiosum glutamate dehydrogenase (2012), FEBS J., 279, 3003-3009.
[Kim 2014] Kim, H.; Kim, W.H.; Kim, M.; Jeong, S.H.; Lee, K. Evaluation of a rapid membrane enzyme immunoassay for the simultaneous detection of glutamate dehydrogenase and toxin for the diagnosis of Clostridium difficile infection (2014), Ann. Lab. Med., 34, 235-239.
[Lyerly 1991] Lyerly, D.M.; Barroso, L.A.; Wilkins, T.D. Identification of the latex test-reactive protein of Clostridium difficile as glutamate dehydrogenase (1991), J. Clin. Microbiol., 29, 2639-2642.
[Willis 1992] Willis, D.; Kraft, J.; Lyerly, D.; Barroso, L.; Wilkins, T. Confirmation that the latex-reactive protein of Clostridium difficile is a glutamate dehydrogenase (1992), J. Clin. Microbiol., 30, 1363-1364.
[Sharp 2010] Sharp, S.E.; Ruden, L.O.; Pohl, J.C.; Hatcher, P.A.; Jayne, L.M.; Ivie, W.M. Evaluation of the C.Diff Quik Chek Complete Assay, a new glutamate dehydrogenase and A/B toxin combination lateral flow assay for use in rapid, simple diagnosis of Clostridium difficile disease (2010), J. Clin. Microbiol., 48, 2082-2086.
[Carman 2012] Carman, R.J.; Wickham, K.N.; Chen, L.; Lawrence, A.M.; Boone, J.H.; Wilkins, T.D.; Kerkering, T.M.; Lyerly, D.M. Glutamate dehydrogenase is highly conserved among Clostridium difficile ribotypes (2012), J. Clin. Microbiol., 50, 1425-1426.
[Ballester-Tomas 2015] Ballester-Tomas, L.; Randez-Gil, F.; Perez-Torrado, R.; Prieto, J.A. Redox engineering by ectopic expression of glutamate dehydrogenase genes links NADPH availability and NADH oxidation with cold growth in Saccharomyces cerevisiae (2015), Microb. Cell Fact., 14, 100 .
[Sakamoto 2017] Sakamoto, H.; Komatsu, T.; Yamasaki, K.; Satomura, T.; Suye, S. Design of a multi-enzyme reaction on an electrode surface for an L-glutamate biofuel anode (2017), Biotechnol. Lett., 39, 235-240 .
[Dong 2020] Dong, J.; Kan, B.; Liu, H.; Zhan, M.; Wang, S.; Xu, G.; Han, R.; Ni, Y. CRISPR-Cpf1-assisted engineering of Corynebacterium glutamicum SNK118 for enhanced L-ornithine production by NADP-dependent glyceraldehyde-3-phosphate dehydrogenase and NADH-dependent glutamate dehydrogenase (2020), Appl. Biochem. Biotechnol., 191, 955-967 .
[Gomez de Cadinanos 2018] Gomez de Cadinanos, L.; Pelaez, C.; Martinez-Cuesta, M.; Garcia-Cayuela, T.; Requena, T. Identification and characterization of glutamate dehydrogenase activity in wild Lactococcus lactis isolated from raw milk cheeses (2018), Eur. Food Res. Technol., 244, 603-609 .
[Grzechowiak 2020] Grzechowiak, M.; Sliwiak, J.; Jaskolski, M.; Ruszkowski, M. Structural studies of glutamate dehydrogenase (isoform 1) from Arabidopsis thaliana, an important enzyme at the branch-point between carbon and nitrogen metabolism (2020), Front. Plant Sci., 11, 754 .